MNXR174427: TTCPase

Reaction: Tubulins + L-tyrosine = Tyrosinated-Tubulins + H2O
Not balanced or not checked.
Compounds:
- Tubulins (MNXM732690; seedM:cpd28284), C7H9N2O5*2, charge -1, SMILES [*][NH2+][C@@H]([*])C(=O)N[C@@H](CCC(=O)[O-])C(=O)[O-]
- L-tyrosine (MNXM76; chebi:58315), C9H11NO3, charge 0, SMILES [NH3+][C@@H](CC1=CC=C(O)C=C1)C(=O)[O-]
- Tyrosinated-Tubulins (MNXM732692; seedM:cpd28288), C21H24N4O10*2, charge -2, SMILES [*][NH2+][C@@H]([*])C(=O)N[C@@H](CCC(=O)[O-])C(=O)N[C@@H](CCC(=O)[O-])C(=O)N[C@@H](CC1=CC=C(O)C=C1)C(=O)[O-]
- H2O (WATER; mnx:WATER), H2O, charge 0, SMILES [H]O[H]
EC numbers: 3.4.17.17 (tubulinyl-Tyr carboxypeptidase)

The same reaction in each source database:
- ModelSEED rxn18070 (TTCPase; 3.4.17.17-RXN.c; brain I carboxypeptidase; carboxypeptidase-tubulin; soluble carboxypeptidase; tubulin carboxypeptidase; tubulin-tyrosine carboxypeptidase; tubulinyl-Tyr carboxypeptidase; tubulinyltyrosine carboxypeptidase; tyrosinotubulin carboxypeptidase; tyrosyltubulin carboxypeptidase): H2O + Tyrosinated-Tubulins = L-Tyrosine + Tubulins
